Scheme of the metabolic pathway of n-6 and n-3 long-chain polyunsaturated fatty acids
Erythrocyte membrane docosapentaenoic acid levels are associated with islet autoimmunity: The Diabetes Autoimmunity Study in the Young. Jill M. Norris, et al. Diabetologia. ;57(2):295-304. PMC3947295, F1

Possible Homo sapiens genes, matched automatically to the figure's text: FADS2, GLA, ELOVL5, FADS1, ELOVL2
Possible Mus musculus genes, matched automatically to the figure's text: Fads2, Gla, Elovl5, Fads1, Dpa, Elovl2
